# trichohyalin-like protein 1
KEGG ortholog K23769
Symbol: TCHHL1, S100A17

## Pathways
- Cornified envelope formation (map04382)

## Genes in model organisms
- Homo sapiens (human): TCHHL1
- Mus musculus (house mouse): Tchhl1

## Cross-references
- TC: 8.A.81.1

## References
- Wu Z et al. Identification of trichohyalin-like 1, an s100 fused-type protein selectively expressed in hair follicles. J Invest Dermatol 131:1761-3 (2011) doi:10.1038/jid.2011.71
